tri-(2-chloroisopropyl)phosphate
Xenopus tropicalis, Comparative Toxicogenomics Database, MeSH C072782

Effects on cell and tissue processes:
- tri-(2-chloroisopropyl)phosphate affects developmental process, in Embryo, Nonmammalian (PMID 26701863)
